Glycerol degradation via glycerol kinase pathway in Francisella tularensis subsp. novicida (strain ATCC 15482 / CCUG 33449 / U112)

Class: Polyol metabolism

Sub-pathway: sn-glycerol 3-phosphate from glycerol
Step 1 of 1: Glycerol kinase, gene glpK (FTN_1585), UniProt A0Q880, EC 2.7.1.30
  glycerol + ATP = sn-glycerol 3-phosphate + ADP + H(+) [RHEA:21644]
  Regulation: Inhibited by fructose 1,6-bisphosphate (FBP).
  Function: Key enzyme in the regulation of glycerol uptake and metabolism. Catalyzes the phosphorylation of glycerol to yield sn-glycerol 3-phosphate.
  Evidence for the pathway: by sequence model
